arsenite
Danio rerio, Comparative Toxicogenomics Database, MeSH C015001

Arsenite results in decreased expression of mRNA:
- bmp2a, bmp2b, bmp4, fgf8a, gdf3, tbx2b (PMID 22613031)
- sod1, sod2 (PMID 32464441)
- mt2 (PMID 31408795)

Arsenite results in increased expression of mRNA:
- casp3a, casp9 (PMID 34653941)
- sod2 (PMID 31408795)

Arsenite results in increased activity of protein:
- cat (PMID 32464441)

Arsenite affects the expression of mRNA:
- sod1 (PMID 31408795)

Interactions in context:
- [arsenite results in increased abundance of Arsenic] which results in decreased expression of BDNF mRNA (PMID 32277946)
- [arsenite results in increased abundance of Arsenic] which results in increased methylation of BDNF promoter (PMID 32277946)
- arsenite inhibits the reaction [Benzo(a)pyrene results in increased activity of CYP1A protein] (PMID 20547244)
- arsenite inhibits the reaction [Benzo(a)pyrene results in increased expression of CYP1A mRNA] (PMID 20547244)

Effects on cell and tissue processes:
- arsenite results in increased apoptotic process, in Embryo, Nonmammalian (PMID 34653941)
- arsenite results in increased cysteine-type endopeptidase activity, in Embryo, Nonmammalian (PMID 34653941)
- arsenite affects detection of oxidative stress, in Gills (PMID 32464441)
- [arsenite affects detection of oxidative stress] which results in decreased abundance of Malondialdehyde, in Gills (PMID 32464441)
- arsenite results in increased detection of oxidative stress, in Embryo, Nonmammalian (PMID 31408795)
- [arsenite results in increased detection of oxidative stress] which results in increased abundance of Malondialdehyde, in Embryo, Nonmammalian (PMID 31408795)
- [arsenite results in increased detection of oxidative stress] which results in increased superoxide dismutase activity, in Embryo, Nonmammalian (PMID 31408795)
- arsenite affects developmental process, in Embryo, Nonmammalian (PMID 22613031)
- GDF3 protein inhibits the reaction [arsenite affects developmental process], in Embryo, Nonmammalian (PMID 22613031)
- [arsenite results in increased abundance of Arsenic] which results in decreased exploration behavior, in Embryo, Nonmammalian (PMID 32277946)
- [arsenite results in increased abundance of Arsenic] which results in increased histone H3-K4 trimethylation, in Embryo, Nonmammalian (PMID 32277946)
- [arsenite results in increased abundance of Arsenic] which results in increased histone H3-K9 acetylation, in Embryo, Nonmammalian (PMID 32277946)
- arsenite affects larval heart development, in Embryo, Nonmammalian, Heart (PMID 22613031)
- GDF3 protein inhibits the reaction [arsenite affects larval heart development], in Embryo, Nonmammalian, Heart (PMID 22613031)
- [arsenite results in increased abundance of Arsenic] which affects larval locomotory behavior, in Animal Structures (PMID 32277946)
- [arsenite results in increased abundance of Arsenic] which affects motor behavior, in Embryo, Nonmammalian, Tail (PMID 32277946)
- arsenite results in decreased superoxide dismutase activity, in Gills (PMID 32464441)
- arsenite results in increased superoxide dismutase activity, in Embryo, Nonmammalian (PMID 31408795)
